# COL8A1
Organism: Homo sapiens
Protein name: Collagen alpha-1(VIII) chain

Receptors in cell-cell communication lists:
1. ITGA1 (Integrin alpha-1): listed by CellTalkDB, Cellinker (via LIANA), ConnectomeDB2025, EMBRACE (via LIANA), LRdb, NicheNet v2, OmniPath ligrecextra, Ramilowski 2015, connectomeDB2020, iTALK; secreted ligand; inferred from the human pair; literature supported; PMID 12482545, 10666376, 16713569
2. ITGA2 (Integrin alpha-2): listed by CellTalkDB, Cellinker (via LIANA), ConnectomeDB2025, EMBRACE (via LIANA), LRdb, NicheNet v2, OmniPath ligrecextra, Ramilowski 2015, connectomeDB2020, iTALK; secreted ligand; inferred from the human pair; literature supported; PMID 12482545, 10666376, 16713569
3. DDR1 (Epithelial discoidin domain-containing receptor 1): listed by Cellinker (via LIANA), ICELLNET v2, NicheNet v2; ECM interaction: COL; PMID 16626936, 9659900
4. ITGA1+ITGB1: listed by CellPhoneDB (via LIANA), ICELLNET (via LIANA), LIANA consensus
5. ITGA10+ITGB1: listed by CellPhoneDB (via LIANA), ICELLNET (via LIANA), LIANA consensus
6. ITGA11+ITGB1: listed by CellPhoneDB (via LIANA), ICELLNET (via LIANA), LIANA consensus
7. ITGA2+ITGB1: listed by CellPhoneDB (via LIANA), ICELLNET (via LIANA), LIANA consensus
8. ITGB1 (Integrin beta-1): listed by ConnectomeDB2025, NicheNet v2; PMID 39732719
9. ITGB1+ITGA1: listed by CellPhoneDB v5, ICELLNET v2; Adhesion by Collagen/Integrin; adhesion-adhesion; ECM interaction: COL; PMID 15147720, 26857815, 16988024, 21421911
10. ITGB1+ITGA10: listed by CellPhoneDB v5, ICELLNET v2; Adhesion by Collagen/Integrin; adhesion-adhesion; ECM interaction: COL; PMID 15147720, 26857815, 16988024, 21421911
11. ITGB1+ITGA11: listed by CellPhoneDB v5, ICELLNET v2; Adhesion by Collagen/Integrin; adhesion-adhesion; ECM interaction: COL; PMID 15147720, 26857815, 16988024, 21421911
12. ITGB1+ITGA2: listed by CellPhoneDB v5, ICELLNET v2; Adhesion by Collagen/Integrin; adhesion-adhesion; ECM interaction: COL; PMID 15147720, 26857815, 16988024, 21421911
13. ITGA10 (Integrin alpha-10): listed by NicheNet v2
14. ITGA11 (Integrin alpha-11): listed by NicheNet v2
15. SLC4A11 (Solute carrier family 4 member 11): listed by ConnectomeDB2025; PMID 31691803